Data on one enzyme class from the literature (BRENDA)
Reaction: malonyl-CoA + pelargonidin 3-O-(6-caffeoyl-beta-D-glucoside) 5-O-beta-D-glucoside = CoA + 4'''-demalonylsalvianin
Reaction and mechanism in Salvia splendens: malonyl-CoA + pelargonidin 3-O-(6-caffeoyl-beta-D-glucoside) 5-O-beta-D-glucoside = CoA + 4'''-demalonylsalvianin (reaction mechanism, kinetic mechanism) [Suzuki 2003]; malonyl-CoA + pelargonidin 3-O-(6-caffeoyl-beta-D-glucoside) 5-O-beta-D-glucoside = CoA + 4'''-demalonylsalvianin (specific for the penultimate step in salvianin biosynthesis, the enzyme also catalyses the malonylation of shisonin to malonylshisonin [cyanidin 3-O-(6''-O-p-coumaryl-beta-D-glucoside)-5-(6'''-O-malonyl-beta-D-glucoside)], the compounds 4'''-demalonylsalvianin, salvianin, pelargonidin 3,5-diglucoside and delphinidin 3,5-diglucoside cannot act as substrates) [Suzuki 2001]
Natural substrates and products in Salvia splendens: malonyl-CoA + pelargonidin 3-O-(6-caffeoyl-beta-D-glucoside) 5-O-beta-D-glucoside -> CoA + 4'''-demalonylsalvianin (involved in the late stage of biosynthesis of salvianin) [Suzuki 2003]; Ss5MaT1 expression is temporally regulated during the color development of the flower, Ss5MaT1 plays a role during the coloration of the flowers, salvianin biosynthesis [Suzuki 2001]
Substrates and products in Salvia splendens: malonyl-CoA + pelargonidin 3-O-(6-caffeoyl-beta-D-glucoside) 5-O-beta-D-glucoside -> CoA + 4'''-demalonylsalvianin (Ss5MaT1 catalyzes the regiospecific transfer of the malonyl group from malonyl-CoA to the 6'''-hydroxyl group of the 5-glycosyl moiety of anthocyanins, mechanism, both substrates and Ss5MaT1 form a complex before catalysis can occur, His-167, Asp-390 and Asn-315 are very important for catalytic activity, His-167 and Asp-390 appear to be involved in the general acid/base mechanism) [Suzuki 2003]; malonyl-CoA + shisonin -> CoA + malonylshisonin (Ss5MaT1 specifically catalyzes the malonylation of the 6'''-hydroxyl group of the 5-glucosyl moiety) [Suzuki 2003]; acetyl-CoA + shisonin -> CoA + acetylshisonin (2% of the activity with malonyl-CoA as acyl donor) [Suzuki 2001]; malonyl-CoA + pelargonidin 3-O-(6-caffeoyl-beta-D-glucoside) 5-O-beta-D-glucoside -> CoA + 4'''-demalonylsalvianin (Ss5MaT1 catalyzes the regiospecific transfer of the malonyl group from malonyl-CoA to the 6'''-hydroxyl group of the 5-glucosyl moiety of anthocyanins, e.g. bisdemalonylsalvianin, the presence of an aromatic acyl group at the 3-glucosidic moiety of anthocyanin is important for substrate recognition, strong acyl donor preference for malonyl-CoA) [Suzuki 2001]; malonyl-CoA + shisonin -> CoA + 6'''-malonylshisonin (Ss5MaT1 catalyzes the regiospecific transfer of the malonyl group from malonyl-CoA to the 6'''-hydroxyl group of the 5-glucosyl moiety of shisonin, enzyme catalyzes exclusively the monomalonylation of shisonin, strong acyl donor preference for malonyl-CoA) [Suzuki 2001]; methylmalonyl-CoA + shisonin -> CoA + methylmalonylshisonin (3% of the activity with malonyl-CoA as acyl donor) [Suzuki 2001]; not: 4'''-monodemalonylsalvianin, salvianin, pelargonidin 3,5-diglucoside, delphinidin 3,5-diglucoside, caffeoyl-CoA, p-coumaroyl-CoA, the second malonylation of 4'''-demalonylsalvianin to salvianin is catalyzed by a distinct malonyltransferase [Suzuki 2001]; succinyl-CoA + shisonin -> CoA + succinylshisonin (49% of the activity with malonyl-CoA as acyl donor) [Suzuki 2001]
Inhibitors (-) in Salvia splendens: CoA-SH (product inhibition, competitive versus malonyl-CoA, noncompetitive versus shisonin) [Suzuki 2003]; malonylshisonin (product inhibition, noncompetitive versus shisonin and malonyl-CoA) [Suzuki 2003]; p-coumaric acid (dead-end inhibitor, competitive with respect to shisonin, uncompetitive with respect to malonyl-CoA) [Suzuki 2003]; acetyl-CoA (1 mM, 48% inhibition) [Suzuki 2001]; caffeic acid (10 mM, complete inhibition) [Suzuki 2001]; Cu2+ (0.1 mM, complete inhibition) [Suzuki 2001]; diethyldicarbonate (1 mM, 51% inhibition, 20 min, 20°C) [Suzuki 2001]; Hg2+ (0.1 mM, complete inhibition) [Suzuki 2001]; not inhibited by Ca2+, Cd2+, Co2+, Fe2+, Mg2+, Mn2+, Ni2+, Sn2+, Zn2+, all at 0.1 mM, 1 mM dithiothreitol, 1 mM EDTA, 1% Tween 20, 1% Triton X-100, 0.1% CHAPS, 0.1 mM pelargonidin 3,5-diglucoside, 10 mM glucose [Suzuki 2001]; N-ethylmaleimide (5 mM, 53% inhibition, 20 min, 20°C) [Suzuki 2001]; p-coumaric acid (competitive inhibitor with respect to shisonin, 10 mM, complete inhibition) [Suzuki 2001]
KM in Salvia splendens: effects of pH on kinetic parameters, kinetic mechanism [Suzuki 2003]; 0.0054 mM for shisonin (pH 7, 30°C, malonyl-CoA as cosubstrate, H167A mutant Ss5MaT1) [Suzuki 2003]; 0.0064 mM for malonyl-CoA (pH 7, 30°C, shisonin as cosubstrate, H167A mutant Ss5MaT1) [Suzuki 2003]; 0.013 mM for malonyl-CoA (pH 7, 30°C, shisonin as cosubstrate, Y45A mutant Ss5MaT1) [Suzuki 2003]; 0.014 mM for malonyl-CoA (pH 7, 30°C, shisonin as cosubstrate, Q150A mutant Ss5MaT1) [Suzuki 2003]; 0.019 mM for shisonin (pH 7, 30°C, malonyl-CoA as cosubstrate, Y45A mutant Ss5MaT1) [Suzuki 2003]; 0.02 mM for malonyl-CoA (pH 7, 30°C, shisonin as cosubstrate, K258A mutant Ss5MaT1) [Suzuki 2003]; 0.022 mM for malonyl-CoA (pH 7, 30°C, shisonin as cosubstrate, wild-type Ss5MaT1) [Suzuki 2003]; 0.025 mM for malonyl-CoA (pH 7, 30°C, shisonin as cosubstrate, N315A mutant Ss5MaT1) [Suzuki 2003]; 0.035 mM for shisonin (pH 7, 30°C, malonyl-CoA as cosubstrate, wild-type Ss5MaT1) [Suzuki 2003]; 0.035 mM for malonyl-CoA (pH 7, 30°C, shisonin as cosubstrate, R301A mutant Ss5MaT1) [Suzuki 2003]; 0.039 mM for shisonin (pH 7, 30°C, malonyl-CoA as cosubstrate, Q150A mutant Ss5MaT1) [Suzuki 2003]; 0.044 mM for shisonin (pH 7, 30°C, malonyl-CoA as cosubstrate, K258A mutant Ss5MaT1) [Suzuki 2003]; 0.062 mM for shisonin (pH 7, 30°C, malonyl-CoA as cosubstrate, N315A mutant Ss5MaT1) [Suzuki 2003]; 0.071 mM for malonyl-CoA (pH 7, 30°C, shisonin as cosubstrate, D171A mutant Ss5MaT1) [Suzuki 2003]; 0.084 mM for shisonin (pH 7, 30°C, malonyl-CoA as cosubstrate, R301A mutant Ss5MaT1) [Suzuki 2003]; 0.49 mM for shisonin (pH 7, 30°C, malonyl-CoA as cosubstrate, D171A mutant Ss5MaT1) [Suzuki 2003]; 0.0141 mM for malonyl-CoA (pH 7, 30°C, shisonin as cosubstrate, native Ss5MaT1) [Suzuki 2001]; 0.0219 mM for malonyl-CoA (pH 7, 30°C, shisonin as cosubstrate, recombinant Ss5MaT1) [Suzuki 2001]; 0.0355 mM for shisonin (pH 7, 30°C, malonyl-CoA as cosubstrate, recombinant Ss5MaT1) [Suzuki 2001]; 0.0402 mM for shisonin (pH 7, 30°C, malonyl-CoA as cosubstrate, native Ss5MaT1) [Suzuki 2001]; 0.057 mM for malonyl-CoA (pH 7, 30°C, bisdemalonylsalvianin as cosubstrate) [Suzuki 2001]; 0.101 mM for pelargonidin 3-O-(6-caffeoyl-beta-D-glucoside) 5-O-beta-D-glucoside (pH 7, 30°C, malonyl-CoA as cosubstrate) [Suzuki 2001]
kcat in Salvia splendens: 0.001 s-1 for shisonin (below, pH 7, 30°C, malonyl-CoA as cosubstrate, D390A mutant Ss5MaT1) [Suzuki 2003]; 0.002 s-1 for shisonin (pH 7, 30°C, malonyl-CoA as cosubstrate, H167A mutant Ss5MaT1) [Suzuki 2003]; 0.072 s-1 for shisonin (pH 7, 30°C, malonyl-CoA as cosubstrate, D171A mutant Ss5MaT1) [Suzuki 2003]; 0.1 s-1 for shisonin (pH 7, 30°C, malonyl-CoA as cosubstrate, N315A mutant Ss5MaT1) [Suzuki 2003]; 1 s-1 for shisonin (pH 7, 30°C, malonyl-CoA as cosubstrate, Y45A mutant Ss5MaT1) [Suzuki 2003]; 1.4 s-1 for shisonin (pH 7, 30°C, malonyl-CoA as cosubstrate, R301A mutant Ss5MaT1) [Suzuki 2003]; 5.3 s-1 for shisonin (pH 7, 30°C, malonyl-CoA as cosubstrate, K258A mutant Ss5MaT1) [Suzuki 2003]; 5.8 s-1 for shisonin (pH 7, 30°C, malonyl-CoA as cosubstrate, Q150A mutant Ss5MaT1) [Suzuki 2003]; 8.7 s-1 for shisonin (pH 7, 30°C, malonyl-CoA as cosubstrate, wild-type Ss5MaT1) [Suzuki 2003]; 4.3 s-1 for shisonin (pH 7, 30°C, malonyl-CoA as cosubstrate, native Ss5MaT1) [Suzuki 2001]; 7.8 s-1 for pelargonidin 3-O-(6-caffeoyl-beta-D-glucoside) 5-O-beta-D-glucoside (pH 7, 30°C, malonyl-CoA as cosubstrate) [Suzuki 2001]; 8.7 s-1 for shisonin (pH 7, 30°C, malonyl-CoA as cosubstrate, recombinant Ss5MaT1) [Suzuki 2001]
Specific activity in Salvia splendens: 5.17 µmol/min/mg (pH 7, 30°C) [Suzuki 2001]
Localisation in Salvia splendens: cytosol (presumably located in) [Suzuki 2001]; soluble (recombinant Ss5MaT1) [Suzuki 2001]
Source tissue in Salvia splendens: flower [Suzuki 2003]; bract (Ss5MaT1 mRNA is present at a lower level than in petals and sepals) [Suzuki 2001]; flower (recently opened flowers, less than 2 cm in length, Ss5MaT1 mRNA is mainly accumulated in young to opening petals and sepals) [Suzuki 2001]; petal (Ss5MaT1 mRNA is mainly accumulated in young to opening petals and sepals) [Suzuki 2001]; sepal (Ss5MaT1 mRNA is mainly accumulated in young to opening petals and sepals) [Suzuki 2001]; stem (red stems, Ss5MaT1 mRNA is present at a lower level than in petals and sepals) [Suzuki 2001]
Variants in Salvia splendens: D171A (kinetic parameters, mutant with severely reduced activity) [Suzuki 2003]; D390A (kinetic parameters) [Suzuki 2003]; H167A (kinetic parameters, mutant with severely reduced activity) [Suzuki 2003]; K258A (kinetic parameters) [Suzuki 2003]; N315A (kinetic parameters, mutant with reduced activity) [Suzuki 2003]; Q150A (kinetic parameters) [Suzuki 2003]; R301A (kinetic parameters) [Suzuki 2003]; Y45A (kinetic parameters) [Suzuki 2003]
Subunits in Salvia splendens: monomer (1 * 50000, SDS-PAGE, 1 * 50723, sequence calculation) [Suzuki 2001]
Molecular weight in Salvia splendens: 46000 Da (gel filtration) [Suzuki 2001]; 50000 Da (1 * 50000, SDS-PAGE, 1 * 50723, sequence calculation) [Suzuki 2001]; 50723 Da (1 * 50000, SDS-PAGE, 1 * 50723, sequence calculation) [Suzuki 2001]
pH optimum in Salvia splendens: 7 (assay at) [Suzuki 2003]; 8 [Suzuki 2001]
pH range in Salvia splendens: 6-11 (active in the range) [Suzuki 2001]
Temperature optimum in Salvia splendens: 30 °C (assay at) [Suzuki 2003, Suzuki 2001]
pH stability in Salvia splendens: 8.5 (unstable above) [Suzuki 2003]; 7.5 (20°C, 20 h, stable) [Suzuki 2001]
Thermal stability in Salvia splendens: 30 °C (pH 7, 20 min, stable below 30°C) [Suzuki 2001]
Stability in Salvia splendens: 2-mercaptoethanol stabilizes during purification [Suzuki 2001]
Oxidation stability in Salvia splendens: extremely unstable to oxidation [Suzuki 2001]
Cloning in Salvia splendens: expression of wild-type and mutant Ss5MaT1 in Escherichia coli [Suzuki 2003]; from petals, expression in Escherichia coli JM109, sequencing [Suzuki 2001]
Purification in Salvia splendens: native Ss5MaT1 from flowers: 685fold, recombinant Ss5MaT1 [Suzuki 2001]
Application in Salvia splendens: agriculture (Ss5MaT1 cDNA may be an important tool for controlling flower colors by metabolic engineering of anthocyanin biosynthesis) [Suzuki 2001]
Natural substrates and products in Arabidopsis thaliana: malonyl-CoA + cyanidin 3-O-[[2-O-(2-O-sinapoyl)-beta-D-xylosyl]-6-O-(6-O-(4-coumaroyl)-beta-D-glucoside)] 5-O-beta-D-glucoside -> CoA + cyanidin 3-O-[[2-O-(2-O-sinapoyl)-beta-D-xylosyl]-6-O-(6-O-(4-coumaroyl)-beta-D-glucoside)] 5-O-(6-O-malonyl)-beta-D-glucoside [DAuria 2007]; malonyl-CoA + cyanidin 3-O-[[2-O-beta-D-xylosyl]-6-O-(6-O-(4-coumaroyl)-beta-D-glucoside)] 5-O-beta-D-glucoside -> CoA + cyanidin 3-O-[[2-O-beta-D-xylosyl]-6-O-(6-O-(4-coumaroyl)-beta-D-glucoside)] 5-O-(6-O-malonyl)-beta-D-glucoside [DAuria 2007]; malonyl-CoA + cyanin -> CoA + cyanidin 3-O-beta-D-glucoside 5-O-(6-O-malonyl)-beta-D-glucoside [DAuria 2007]; malonyl-CoA + malvin -> CoA + malvidin 3-O-beta-D-glucoside 5-O-(6-O-malonyl)-beta-D-glucoside [DAuria 2007]
KM in Arabidopsis thaliana: 0.0021 mM for malonyl-CoA (cyanidin 3-O-[[2-O-(2-O-sinapoyl)-beta-D-xylosyl]-6-O-(6-O-(4-coumaroyl)-beta-D-glucoside)] 5-O-beta-D-glucoside as co-substrate, pH 7.1, 25°C) [DAuria 2007]; 0.0076 mM for cyanidin 3-O-[[2-O-(2-O-sinapoyl)-beta-D-xylosyl]-6-O-(6-O-(4-coumaroyl)-beta-D-glucoside)] 5-O-beta-D-glucoside (pH 7.1, 25°C) [DAuria 2007]; 0.0153 mM for malonyl-CoA (cyanidin 3-O-[[2-O-beta-D-xylosyl]-6-O-(6-O-(4-coumaroyl)-beta-D-glucoside)] 5-O-beta-D-glucoside as co-substrate, pH 7.1, 25°C) [DAuria 2007]; 0.07 mM for cyanidin 3-O-[[2-O-beta-D-xylosyl]-6-O-(6-O-(4-coumaroyl)-beta-D-glucoside)] 5-O-beta-D-glucoside (pH 7.1, 25°C) [DAuria 2007]; 0.167 mM for cyanin (pH 7.1, 25°C) [DAuria 2007]; 2.26 mM for malvin (pH 7.1, 25°C) [DAuria 2007]
kcat in Arabidopsis thaliana: 0.00012 s-1 for cyanidin 3-O-[[2-O-(2-O-sinapoyl)-beta-D-xylosyl]-6-O-(6-O-(4-coumaroyl)-beta-D-glucoside)] 5-O-beta-D-glucoside (pH 7.1, 25°C) [DAuria 2007]; 0.0013 s-1 for malonyl-CoA (cyanidin 3-O-[[2-O-(2-O-sinapoyl)-beta-D-xylosyl]-6-O-(6-O-(4-coumaroyl)-beta-D-glucoside)] 5-O-beta-D-glucoside as co-substrate, pH 7.1, 25°C) [DAuria 2007]; 0.02 s-1 for cyanin (pH 7.1, 25°C) [DAuria 2007]; 0.12 s-1 for cyanidin 3-O-[[2-O-beta-D-xylosyl]-6-O-(6-O-(4-coumaroyl)-beta-D-glucoside)] 5-O-beta-D-glucoside (pH 7.1, 25°C) [DAuria 2007]; 0.2 s-1 for malonyl-CoA (cyanidin 3-O-[[2-O-beta-D-xylosyl]-6-O-(6-O-(4-coumaroyl)-beta-D-glucoside)] 5-O-beta-D-glucoside as co-substrate, pH 7.1, 25°C) [DAuria 2007]; 1.79 s-1 for malvin (pH 7.1, 25°C) [DAuria 2007]
kcat/KM in Arabidopsis thaliana: 0.016 mM-1 s-1 for cyanidin 3-O-[[2-O-(2-O-sinapoyl)-beta-D-xylosyl]-6-O-(6-O-(4-coumaroyl)-beta-D-glucoside)] 5-O-beta-D-glucoside (pH 7.1, 25°C) [DAuria 2007]; 0.12 mM-1 s-1 for cyanin (pH 7.1, 25°C) [DAuria 2007]; 0.62 mM-1 s-1 for malonyl-CoA (cyanidin 3-O-[[2-O-(2-O-sinapoyl)-beta-D-xylosyl]-6-O-(6-O-(4-coumaroyl)-beta-D-glucoside)] 5-O-beta-D-glucoside as co-substrate, pH 7.1, 25°C) [DAuria 2007]; 0.79 mM-1 s-1 for malvin (pH 7.1, 25°C) [DAuria 2007]; 1.71 mM-1 s-1 for cyanidin 3-O-[[2-O-beta-D-xylosyl]-6-O-(6-O-(4-coumaroyl)-beta-D-glucoside)] 5-O-beta-D-glucoside (pH 7.1, 25°C) [DAuria 2007]; 13.1 mM-1 s-1 for malonyl-CoA (cyanidin 3-O-[[2-O-beta-D-xylosyl]-6-O-(6-O-(4-coumaroyl)-beta-D-glucoside)] 5-O-beta-D-glucoside as co-substrate, pH 7.1, 25°C) [DAuria 2007]
Molecular weight in Arabidopsis thaliana: 49550 Da (predicted molecular mass) [DAuria 2007]; 55350 Da (predicted molecular mass of the fusion protein) [DAuria 2007]; 57000 Da (determined by SDS-PAGE, fusion protein, At5MAT His-tagged) [DAuria 2007]
pH optimum in Arabidopsis thaliana: 7.1 (enzyme assay) [DAuria 2007]
pH range in Arabidopsis thaliana: 6-7.5 [DAuria 2007]
Temperature optimum in Arabidopsis thaliana: 25 °C (enzyme assay) [DAuria 2007]
Cloning in Arabidopsis thaliana: into the entry vector pDONR207, the entry clone is used to transfer the open reading frame into the expression plasmid pH9GW for expression of the protein in Escherichia coli Bl21DE3 cells [DAuria 2007]
Purification in Arabidopsis thaliana: using His-tag affinity chromatography [DAuria 2007]

Enzyme: EC 2.3.1.172: anthocyanin 5-O-glucoside 6'''-O-malonyltransferase.
Class: Transferases > Acyltransferases > Transferring groups other than aminoacyl groups
Synonyms: 5-O-glucoside-6'''-O-malonyltransferase, anthocyanidin 5-glucoside malonyltransferase, anthocyanidin 5-glycoside malonyltransferase, anthocyanin 5-glycoside malonyltransferase, At5MAT, malonyl CoA:anthocyanidin 5-O-glucoside-6'-O-malonyltransferase, malonyl-CoA:anthocyanin, malonyl-CoA:anthocyanin 5-O-glucoside-6'''-O-malonyltransferase, malonyl-CoA:anthocyanin 5-O-glucoside-6''-O-malonyltransferase, malonyltransferase, anthocyanidin 5-glycoside, More, Ss5MaT1
KEGG pathways: Anthocyanin biosynthesis; Biosynthesis of secondary metabolites
MetaCyc pathways: salvianin biosynthesis; shisonin biosynthesis; superpathway of anthocyanin biosynthesis (from cyanidin and cyanidin 3-O-glucoside)
Protein in Salvia splendens: 5MAT1 (Q8W1W9) [Suzuki 2003, Suzuki 2001]
Names used in Salvia splendens: malonyl-CoA:anthocyanin 5-O-glucoside-6'''-O-malonyltransferase [Suzuki 2003]; member of the versatile plant acyltransferase family [Suzuki 2003, Suzuki 2001]; 5-O-glucoside-6'''-O-malonyltransferase [Suzuki 2001]; anthocyanidin 5-glucoside malonyltransferase [Suzuki 2001]; anthocyanidin 5-glycoside malonyltransferase [Suzuki 2001]; anthocyanin 5-glycoside malonyltransferase [Suzuki 2001]; malonyl-CoA:anthocyanin [Suzuki 2001]; malonyl-CoA:anthocyanin 5-O-glucoside-6"'-O-malonyltransferase [Suzuki 2001]; malonyltransferase, anthocyanidin 5-glycoside [Suzuki 2001]; Ss5MaT1 [Suzuki 2001]
Protein in Arabidopsis thaliana: 5MAT (Q9LJB4) [DAuria 2007]
Names used in Arabidopsis thaliana: At5MAT [DAuria 2007]; malonyl CoA:anthocyanidin 5-O-glucoside-6"-O-malonyltransferase [DAuria 2007]

References:
[Suzuki 2003] Suzuki, H.; Nakayama, T.; Nishino, T. Proposed mechanism and functional amino acid residues of malonyl-CoA:anthocyanin 5-O-glucoside-6'''-O-malonyltransferase from flowers of Salvia splendens, a member of the versatile plant acyltransferase family (2003), Biochemistry, 42, 1764-1771.
[Suzuki 2001] Suzuki, H.; Nakayama, T.; Yonekura-Sakakibara, K.; Fukui, Y.; Nakamura, N.; Nakao, M.; Tanaka, Y.; Yamaguchi, M.A.; Kusumi, T.; Nishino, T. Malonyl-CoA:anthocyanin 5-O-glucoside-6"'-O-malonyltransferase from scarlet sage (Salvia splendens) flowers. Enzyme purification, gene cloning, expression, and characterization (2001), J. Biol. Chem., 276, 49013-49019.
[DAuria 2007] DAuria, J.C.; Reichelt, M.; Luck, K.; Svatos, A.; Gershenzon, J. Identification and characterization of the BAHD acyltransferase malonyl CoA: anthocyanidin 5-O-glucoside-6-O-malonyltransferase (At5MAT) in Arabidopsis thaliana (2007), FEBS Lett., 581, 872-878.